Organism: Rattus norvegicus
Source: iPTMnet
Note: the organism is that of the substrates

Substrates (phosphorylation sites) (1):
- Gja1 (gap junction protein, alpha 1): S325 (SIGNOR); S328 (SIGNOR); S330 (SIGNOR); PMID 12270943

Enzyme: Csnk1d
